# References for The Progesterone Receptor Membrane-associated Component 2 (PGRMC2) Family (TC 9.B.433)

Gunaratne, G.S., S. Kumar, Y. Lin-Moshier, J.T. Slama, E. Brailiou, S. Patel, T.F. Walseth, and J.S. Marchant. (2023). Progesterone receptor membrane component 1 facilitates Ca signal amplification between endosomes and the endoplasmic reticulum. J. Biol. Chem. 105378. [Epub: Ahead of Print]
Parker, C.G., A. Galmozzi, Y. Wang, B.E. Correia, K. Sasaki, C.M. Joslyn, A.S. Kim, C.L. Cavallaro, R.M. Lawrence, S.R. Johnson, I. Narvaiza, E. Saez, and B.F. Cravatt. (2017). Ligand and Target Discovery by Fragment-Based Screening in Human Cells. Cell 168: 527-541.e29.
Piel, R.B., 3rd, M.T. Shiferaw, A.A. Vashisht, J.R. Marcero, J.L. Praissman, J.D. Phillips, J.A. Wohlschlegel, and A.E. Medlock. (2016). A Novel Role for Progesterone Receptor Membrane Component 1 (PGRMC1): A Partner and Regulator of Ferrochelatase. Biochemistry 55: 5204-5217.
Piniella, D., E. Martínez-Blanco, D. Bartolomé-Martín, A.B. Sanz-Martos, and F. Zafra. (2021). Identification by proximity labeling of novel lipidic and proteinaceous potential partners of the dopamine transporter. Cell Mol Life Sci. [Epub: Ahead of Print]
Ryu, C.S., K. Klein, and U.M. Zanger. (2017). Membrane Associated Progesterone Receptors: Promiscuous Proteins with Pleiotropic Functions - Focus on Interactions with Cytochromes P450. Front Pharmacol 8: 159.
Yaseen, N.R., C.L.K. Barnes, L. Sun, A. Takeda, and J.P. Rice. (2023). Genetics of vegetarianism: A genome-wide association study. PLoS One 18: e0291305.